# Hadha, hydroxyacyl-CoA dehydrogenase/3-ketoacyl-CoA thiolase/enoyl-CoA hydratase (trifunctional protein), alpha subunit (Rattus norvegicus)

Lipid-related gene in the LIPID MAPS Proteome Database (LMP012922). Gene ID 170670. UniProt Q64428.

Synonyms: RGD1560655;
Map Location: 6q14
EC Number: 4.2.1.17
Summary: alpha subunit of the liver mitochondrial fatty acid oxidation multienzyme complex [RGD, Feb 2006]
Catalytic Activity: (3S)-3-hydroxyacyl-CoA = trans-2(or 3)-enoyl- CoA + H(2)O.
Catalytic Activity: A long-chain (S)-3-hydroxyacyl-CoA + NAD(+) = a long-chain 3-oxoacyl-CoA + NADH.
Function: Bifunctional subunit.
Pathway: Lipid metabolism; fatty acid beta-oxidation.
Similarity: In the N-terminal section; belongs to the enoyl-CoA hydratase/isomerase family
Similarity: In the central section; belongs to the 3-hydroxyacyl- CoA dehydrogenase family
Subcellular Location: Mitochondrion matrix.
Subunit: Octamer of 4 alpha (HADHA) and 4 beta (HADHB) subunits
KEGG pathways: Biosynthesis of unsaturated fatty acids; Butanoate metabolism; Carbon metabolism; Fatty acid biosynthesis, elongation, mitochondria; Fatty acid degradation; Fatty acid elongation; Fatty acid metabolism; Lysine degradation; Lysine degradation, lysine => saccharopine => acetoacetyl-CoA; Malonate semialdehyde pathway, propanoyl-CoA => Acetyl-CoA; Metabolic pathways; Propanoate metabolism; Tryptophan metabolism; Valine, leucine and isoleucine degradation; beta-Alanine metabolism; beta-Oxidation
Reactome pathways: Acyl chain remodeling of CL; Beta oxidation of decanoyl-CoA to octanoyl-CoA-CoA; Beta oxidation of hexanoyl-CoA to butanoyl-CoA; Beta oxidation of lauroyl-CoA to decanoyl-CoA-CoA; Beta oxidation of myristoyl-CoA to lauroyl-CoA; Beta oxidation of octanoyl-CoA to hexanoyl-CoA; Beta oxidation of palmitoyl-CoA to myristoyl-CoA; Fatty acid, triacylglycerol, and ketone body metabolism; Glycerophospholipid biosynthesis; Metabolism; Metabolism of lipids and lipoproteins; Mitochondrial Fatty Acid Beta-Oxidation; Phospholipid metabolism; mitochondrial fatty acid beta-oxidation of saturated fatty acids
GO function: 3-hydroxyacyl-CoA dehydrogenase activity (IDA); NAD binding (IDA); acetyl-CoA C-acyltransferase activity (IDA); enoyl-CoA hydratase activity (IDA); fatty-acyl-CoA binding (IDA); long-chain-3-hydroxyacyl-CoA dehydrogenase activity (IDA); long-chain-enoyl-CoA hydratase activity (IDA); protein complex binding (IMP)
GO process: fatty acid beta-oxidation (IDA); response to drug (IDA); response to insulin (IEA)
GO component: mitochondrial fatty acid beta-oxidation multienzyme complex (IDA); mitochondrial inner membrane (IEA); mitochondrial nucleoid (IEA); mitochondrion (IDA)
Domains: 3-hydroxyacyl-CoA dehydrogenase, C-terminal; 3-hydroxyacyl-CoA dehydrogenase, NAD binding; 3-hydroxyacyl-CoA dehydrogenase, conserved site; 6-phosphogluconate dehydrogenase, C-terminal-like; ClpP/crotonase-like domain; Crotonase_core_superfam; Dehydrogenase, multihelical; Enoyl-CoA hydratase/isomerase, conserved site; Fatty acid oxidation complex, alpha subunit, mitochondrial; NAD(P)-binding domain